Pathway figure: Molecular interactions and outside versus inside cell identity
Paper: Making the first decision: lessons from the mouse. Agnieszka Jedrusik. Reprod Med Biol. 2015 Oct;14(4):135-150. PMC5715835, F3
Candidate Homo sapiens genes, from OCR of the figure and alias matching: CDX2, TEAD4, EOMES, GATA3, CDH1, CTNNB1, NANOG

Caption: Molecular interactions and outside versus inside cell identity. Outer and inner cells are generated during two waves of a/symmetric divisions between 8‐ and 32‐cell stage. This is followed by cell specification to either TE or ICM, involving cell‐specific regulatory molecular networks. In the outside cells, the key for TE development is the activity of transcription factors such as Cdx2, Gata3 and Eomes. Moreover, a positive feedback loop between Cdx2 and cell polarity (aPKC, Par6, Par3) ensures stable TE epithelium formation. In addition, asymmetric contact patterns inactivate the Hippo signalling pathway (Lats) leading to zygotic Cdx2 up‐regulation and maintenance of TE identity. In the inside cells, interplay between pluripotency‐related factors, Oct4, Sox2 and Nanog, promotes the ICM fate. Cell pluripotency is also strengthened in response to Cdx2 inactivation due to antagonistic interaction between Oct4 and Cdx2, as well as activation of the Hippo signalling pathway
